# Oxidised coenzyme F420-(gamma-Glu)n
KEGG compound C22198

Reactions:
* Bilirubin + Oxidised coenzyme F420-(gamma-Glu)n <=> Biliverdin + Reduced coenzyme F420-(gamma-Glu)n (R12481, EC 1.3.98.-)
